Tylvalosin (USAN/INN)
KEGG drug D10032

[Properties]
* Formula: C53H87NO19
* Exact mass: 1041.5872
* Mol weight: 1042.25

[Efficacy]
* Antibacterial (veterinary), Protein biosynthesis inhibitor

[Targets]
* 50S ribosomal subunit

[Pathways of the targets]
* Ribosome (ko03010)

[Class]
* Antibacterial
* DG01551  Macrolide antibiotic
* DG01876  16-Membered ring macrolide antibiotic

[Classification]
* Drug groups > Antibacterial > DG01551  Macrolide antibiotic > DG01876  16-Membered ring macrolide antibiotic > DG02442  Tylvalosin
* Antimicrobials > Antibacterials > Protein biosynthesis inhibitor > Macrolide

[Comment]
* Chemical structure group: DG02442

[Cross-references]
* CAS: 63409-12-1
* PubChem: 135626752
* LigandBox: D10032
